Organism: Homo sapiens
Source: DisGeNet, disease

Members (5):
- IL1A, IL1B, POLG, SOD1, SOD2

Category: Chronic progressive external ophthalmoplegia